2-naphthol glucoside (cpd23991) in ModelSEED biochemistry

formula C16H18O6, charge 0, mass 306.0; SMILES OC[C@H]1O[C@@H](Oc2ccc3ccccc3c2)[C@H](O)[C@@H](O)[C@@H]1O; InChIKey MWHKPYATGMFFPI-IBEHDNSVSA-N

Synonyms: 2NAG; beta-naphthol glucoside

MetaCyc CPD-13683

Formed in:
- 2-Naphthol + UDP-GLUCOSE => UDP + H+ + 2-naphthol glucoside (rxn23111, EC 2.4.1.35)
- UDP-glucose + 2-Naphthol => UDP + H+ + 2-naphthol glucoside (rxn37168, EC 2.4.1.35)
Consumed in:
- Malonyl-CoA + 2-naphthol glucoside <=> CoA + 2-naphthol 6'-O-malonylglucoside (rxn23110, EC 2.3.1.-)